Endoplasmic Reticulum Stress and Pathogenesis of Vascular Calcification
Endoplasmic Reticulum Stress and Pathogenesis of Vascular Calcification. Zhenqi Rao, et al. Front Cardiovasc Med. 2022;9:918056. PMC9243238, F2

Endoplasmic reticulum stress (ERS) promotes vascular calcification (VC) by inducing the osteogenic differentiation, autophagy, and apoptosis of vascular smooth muscle cells (VSMCs). In response to ERS, VSMCs differentiate into calcifying VSMCs via multiple mechanisms, including osteogenic differentiation, apoptosis, and autophagy. Inositol-requiring enzyme 1 (IRE1) can promote osteoblastic differentiation via nuclear factor kappa B (NF-κB), the IRE1α-XBP1 axis, and RUNX2 signaling pathways and aggravate apoptosis by the IRE1α-ASK-JNK and caspase-12 pathways. PKR-like ER kinase (PERK) induces apoptosis via the PERK-eIF2α-CHOP signaling pathway and osteogenic differentiation via ATF4 activation. Extracellular vesicles, induced by increased expression of Grp78 and ATF4, attract inflammatory cells and induce VC. Figures were created using BioRender.com.

Possible Homo sapiens genes, matched automatically to the figure's text: XBP1, EIF2A, ATF4, ATF6, RUNX2
Possible Mus musculus genes, matched automatically to the figure's text: Xbp1, Eif2a, Atf4, Atf6, Runx2
